The PP2C.D Phosphatase SAL1 (SAL1) Family (TC 8.A.211)

Transporter Classification Database family. Class 8: Accessory Factors Involved in Transport; subclass 8.A: Auxiliary transport proteins.

The PP2C.D Phosphatase, SAL1 (SAL1), Family SAL1 (SENSITIVE TO ALUMINUM 1) is a major negative regulator of abscisic acid (ABA) responses during seed germination and cold acclimation. This phosphatase confers insensitivity to ABA and modulates negatively the AKT2/3 activity, which mediates K+ transport and membrane polarization during stress situations, probably by protein dephosphorylation. It prevents stomata closure by inactivating the S-type anion efflux channel SLAC1 and its activator SRK2E. It also represses KIN10 activity by the specific dephosphorylation of its T-loop Thr-198, leading to a poststress inactivation of SnRK1 signaling (Rodrigues et al. 2013). SAL1 encodes a plasma membrane (PM)-localized PP2C.D phosphatase which is a crucial regulator of Al resistance. SAL1 interact s with and inhibits the activity of PM H+-ATPases, and mutation of SAL1 increased PM H+-ATPase activity and Al uptake, causing hypersensitivity to internal Al toxicity. Furthermore, knockout of NRAT1 (NRAMP ALUMINUM TRANSPORTER 1), encoding an Al uptake transporter in a sal1 background, rescued the Al-sensitive phenotype of sal1, revealing that coordination of Al accumulation in the cell wall and symplasm is critical for Al resistance in rice. By contrast, Rodrigues et al. 2013 found that mutations of PP2C.D phosphatase-encoding genes in Arabidopsis thaliana enhanced Al resistance, which was attributed to increased malate secretion.